A KEGG ortholog group

Pathways
ABC transporters (map02010)

Functional classification
KEGG Orthology (KO) > Brite Hierarchies > Protein families: signaling and cellular processes > Transporters
Transporters > ABC transporters, prokaryotic type > Saccharide, polyol, and lipid transporters > Raffinose/stachyose/melibiose transporter

Name of this ortholog: raffinose/stachyose/melibiose transport system permease protein
KEGG ortholog K10118
Symbol: msmF

Genes in model organisms
Bacillus subtilis subsp. subtilis 168: amyD, frlN

Cross-references
COG: COG1175
TC: 3.A.1.1.28 3.A.1.1.53

References
Schneider E. ABC transporters catalyzing carbohydrate uptake. Res Microbiol 152:303-10 (2001) doi:10.1016/S0923-2508(01)01201-3
Russell RR et al. A binding protein-dependent transport system in Streptococcus mutans responsible for multiple sugar metabolism. J Biol Chem 267:4631-7 (1992) PMID:1537846
Rosenow C et al. Regulation of the alpha-galactosidase activity in Streptococcus pneumoniae: characterization of the raffinose utilization system. Genome Res 9:1189-97 (1999) doi:10.1101/gr.9.12.1189
Webb AJ et al. Two closely related ABC transporters in Streptococcus mutans are involved in disaccharide and/or oligosaccharide uptake. J Bacteriol 190:168-78 (2008) doi:10.1128/JB.01509-07
